Urea degradation in Prochlorococcus marinus (strain MIT 9303)

Class: Nitrogen metabolism

Sub-pathway: CO(2) and NH(3) from urea (urease route)
Step 1 of 1: Urease subunit gamma, gene ureA (P9303_29791), UniProt A2CDZ9, EC 3.5.1.5
  urea + 2 H2O + H(+) = hydrogencarbonate + 2 NH4(+) [RHEA:20557]
  Location: Cytoplasm
  Evidence for the pathway: by sequence model
Step 1 of 1: Urease subunit beta, gene ureB (P9303_29801), UniProt A2CE00, EC 3.5.1.5
  urea + 2 H2O + H(+) = hydrogencarbonate + 2 NH4(+) [RHEA:20557]
  Location: Cytoplasm
  Evidence for the pathway: by sequence model
Step 1 of 1: Urease subunit alpha, gene ureC (P9303_29811), UniProt A2CE01, EC 3.5.1.5
  urea + 2 H2O + H(+) = hydrogencarbonate + 2 NH4(+) [RHEA:20557]
  Cofactors: Ni cation
  Location: Cytoplasm
  Evidence for the pathway: by sequence model
